Reaction: 2-oxoglutarate + D-4-hydroxyphenylglycine = 4-hydroxyphenylglyoxylate + L-glutamate
Mass and charge balanced.
Compounds:
- 2-oxoglutarate (MNXM1368744; chebi:16810), C5H4O5, charge -2, SMILES O=C([O-])CCC(=O)C(=O)[O-]
- D-4-hydroxyphenylglycine (MNXM4544; chebi:57475), C8H9NO3, charge 0, SMILES [NH3+][C@@H](C(=O)[O-])C1=CC=C(O)C=C1
- 4-hydroxyphenylglyoxylate (MNXM2085; chebi:58586), C8H5O4, charge -1, SMILES O=C([O-])C(=O)C1=CC=C(O)C=C1
- L-glutamate (MNXM741173; chebi:29985), C5H8NO4, charge -1, SMILES [NH3+][C@@H](CCC(=O)[O-])C(=O)[O-]

The same reaction in each source database:
- KEGG: D-4-Hydroxyphenylglycine + 2-Oxoglutarate <=> 4-Hydroxyphenylglyoxylate + L-Glutamate
- MetaCyc: 2-oxoglutarate + D-(4-hydroxyphenyl)glycine <=> L-glutamate + 4-hydroxyphenylglyoxylate
- Rhea: D-4-hydroxyphenylglycine + 2-oxoglutarate = 4-hydroxyphenylglyoxylate + L-glutamate
- ModelSEED: 2-Oxoglutarate + D-4-Hydroxyphenylglycine = L-Glutamate + 4-Hydroxybenzoylformate
- ModelSEED: 2-Oxoglutarate + D-4-hydroxyphenylglycine = L-Glutamate + 4-Hydroxybenzoylformate

Names: D-4-hydroxyphenylglycine:2-oxoglutarate aminotransferase; D-4-Hydroxyphenylglycine:2-oxoglutarate aminotransferase; R04234; D-hydroxyphenylglycine aminotransferase; 2.6.1.72-RXN.c; D-4-hydroxyphenylglycine transaminase
EC numbers: 2.6.1.72 (D-4-hydroxyphenylglycine transaminase)
Source identifiers: KEGG R04234, MetaCyc 2.6.1.72-RXN, Rhea 15589, ModelSEED rxn02956, ModelSEED rxn17659
MetaNetX MNXR108749
